MNXR113903: oleate:oxygen (10S)-oxidoreductase

Reaction: (8E,10S)-10-hydroperoxy-octadeca-8-enoate (MNXM101321) = (9Z)-octadecenoate (MNXM1364393) + O2 (MNXM735438)
Mass and charge balanced.
Compounds:
- (8E,10S)-10-hydroperoxy-octadeca-8-enoate (MNXM101321; chebi:75341), C18H33O4, charge -1, SMILES CCCCCCCC[C@@H](/C=C/CCCCCCC(=O)[O-])OO
- (9Z)-octadecenoate (MNXM1364393; chebi:30823), C18H33O2, charge -1, SMILES CCCCCCCC/C=C\CCCCCCCC(=O)[O-]
- O2 (MNXM735438; chebi:15379), O2, charge 0, SMILES O=O
EC numbers: 1.13.11.77 (oleate 10S-lipoxygenase)

The same reaction in each source database:
- KEGG R10576 (oleate:oxygen (10S)-oxidoreductase): (9Z)-Octadecenoic acid + Oxygen <=> (8E,10S)-10-Hydroperoxyoctadeca-8-enoate
- MetaCyc RXN-14923: oleate + dioxygen => (8E,10S)-10-hydroperoxyoctadec-8-enoate
- Rhea 37907: (9Z)-octadecenoate + O2 = (8E,10S)-10-hydroperoxy-octadeca-8-enoate
- Rhea 75635: (9Z)-octadecenoate + O2 = 10-hydroperoxy-(8E)-octadecenoate
- ModelSEED rxn40334 (oleate:oxygen (10S)-oxidoreductase): O2 + Oleate = (8E,10S)-10-Hydroperoxyoctadeca-8-enoate
